linoleate biosynthesis II (animals)

Organisms with evidence: Saccharomyces cerevisiae, Arabidopsis thaliana, Homo sapiens
Source: MetaCyc
The source copy stores no step order; order and directions below are inferred from shared metabolites.

Reaction steps:
1. oleate + coenzyme A + ATP => oleoyl-CoA + AMP + diphosphate (EC 6.2.1.3; RXN-9644)
   enzyme: acyl-CoA synthetase [Saccharomyces cerevisiae], encoded by FAA2 (YER015W); located in peroxisomal membrane
   enzyme: oleate:CoA ligase [Arabidopsis thaliana], encoded by LACS9 (At1g77590); located in plastid envelope
   enzyme: oleate:CoA ligase (AMP-forming) [Homo sapiens], encoded by ACSL1 (P33121)
2. oleoyl-CoA + 2 ferrocytochrome b5 + oxygen + 2 H+ => linoleoyl-CoA + 2 ferricytochrome b5 + 2 H2O (EC 1.14.19.6; RXN-9601)
   enzyme: oleoyl-CoA 12-desaturase, gene not recorded

Genes (3): FAA2, LACS9, ACSL1

Identifier: PWY-6001
Pathway class: Linoleate Biosynthesis
Expected taxonomic range: Lipomyces; Insecta
Key reactions: oleoyl-CoA 12-desaturase
